MNXR102448: Aminophospholipid translocase (pe1801835Z9Z12Z), extracellular

Reaction: Phosphatidylethanolamine (18:0/18:3(5Z,9Z,12Z)) [side 1] + H(+) [side 2] + ADP [side 2] + phosphate [side 2] = Phosphatidylethanolamine (18:0/18:3(5Z,9Z,12Z)) [side 2] + ATP [side 2] + H2O [side 2]
Mass and charge balanced. Transport between compartments.
Compounds:
- Phosphatidylethanolamine (18:0/18:3(5Z,9Z,12Z)) (MNXM145916; biggM:pe1801835Z9Z12Z)
- H(+) (MNXM1; mnx:PROTON), H, charge 1, SMILES [H+]
- ADP (MNXM40333; chebi:456216), C10H12N5O10P2, charge -3, SMILES NC1=NC=NC2=C1N=CN2[C@@H]1O[C@H](COP(=O)([O-])OP(=O)([O-])[O-])[C@@H](O)[C@H]1O
- phosphate (MNXM9; chebi:43474), HO4P, charge -2, SMILES [H]OP(=O)([O-])[O-]
- ATP (MNXM3; chebi:30616), C10H12N5O13P3, charge -4, SMILES NC1=NC=NC2=C1N=CN2[C@@H]1O[C@H](COP(=O)([O-])OP(=O)([O-])OP(=O)([O-])[O-])[C@@H](O)[C@H]1O
- H2O (WATER; mnx:WATER), H2O, charge 0, SMILES [H]O[H]

The same reaction in each source database:
- BiGG PE1801835Z9Z12Zt (Aminophospholipid translocase (pe1801835Z9Z12Z), extracellular): ADP C10H12N5O10P2 [cytosol] + H+ [cytosol] + Phosphate [cytosol] + Phosphatidylethanolamine (18:0/18:3(5Z,9Z,12Z)) [extracellular] = ATP C10H12N5O13P3 [cytosol] + H2O H2O [cytosol] + Phosphatidylethanolamine (18:0/18:3(5Z,9Z,12Z)) [cytosol]
- ModelSEED rxn34431 (Aminophospholipid translocase (pe1801835Z9Z12Z), extracellular; Aminophospholipid translocase (pe1801835Z9Z12Z); R_PE1801835Z9Z12Zt): H2O [inside] + ATP [inside] + phosphatidylethanolamine (18:0/18:3(5Z,9Z,12Z)) [inside] = ADP [inside] + Phosphate [inside] + H+ [inside] + phosphatidylethanolamine (18:0/18:3(5Z,9Z,12Z)) [outside]
